sulfoacetaldehyde acetyltransferase
Rhea reaction RHEA:24204

Enzyme classification: EC 2.3.3.15, sulfoacetaldehyde acetyltransferase
Equation: acetyl phosphate + sulfite + H(+) = sulfoacetaldehyde + phosphate
Participants:
- acetyl phosphate [acetyl phosphate(2−)]: CHEBI:22191; formula C2H3O5P, charge -2; SMILES CC(=O)OP(=O)([O-])[O-]
- sulfite: CHEBI:17359; formula O3S, charge -2; SMILES O=S([O-])[O-]
- H(+) [hydron]: CHEBI:15378; formula H, charge 1; SMILES [H+]
- sulfoacetaldehyde [sulfonatoacetaldehyde]: CHEBI:58246; formula C2H3O4S, charge -1; SMILES O=CCS(=O)(=O)[O-]
- phosphate [hydrogenphosphate]: CHEBI:43474; formula HO4P, charge -2; SMILES O=P([O-])([O-])O
Reaction SMILES (left to right): CC(=O)OP(=O)([O-])[O-].O=S([O-])[O-].[H+]>>[H]C(=O)CS(=O)(=O)[O-].O=P([O-])([O-])O
Status: approved, chemically balanced.
Gene Ontology function: GO:0050487 sulfoacetaldehyde acetyltransferase activity
Cross-references: MetaCyc RXN-2364; KEGG R05651

Enzymes curated in Swiss-Prot (6 proteins, 6 organisms):
- Castellaniella defragrans (Alcaligenes defragrans): xsc, Sulfoacetaldehyde acetyltransferase (Q84H44; experimental; PMID:12358600)
- Roseovarius nubinhibens (strain ATCC BAA-591 / DSM 15170 / ISM): xsc, Sulfoacetaldehyde acetyltransferase (A3SR25; physiological direction right-to-left; experimental; PMID:19581363)
- Alcaligenes xylosoxydans xylosoxydans (Achromobacter xylosoxidans): xsc, Sulfoacetaldehyde acetyltransferase (Q84H41)
- Desulfonispora thiosulfatigenes: xsc, Sulfoacetaldehyde acetyltransferase (Q93PS3)
- Rhizobium meliloti (strain 1021) (Ensifer meliloti) (Sinorhizobium meliloti): xsc, Probable sulfoacetaldehyde acetyltransferase (Q92UW6)
- Rhodobacter capsulatus (strain ATCC BAA-309 / NBRC 16581 / SB1003): xsc, Sulfoacetaldehyde acetyltransferase (D5AKX8; by similarity)

Literature: PMID:12358600
